# GPR135
Organism: Homo sapiens
Identifier: Q8IZ08
Protein name: G protein-coupled receptor 135

Regulation collected from pathway and interaction resources:
- KNG1 (Kininogen-1) activates GPR135 [Fantom5, HPMR, Ramilowski2015, Wang, connectomeDB2020, iTALK; PMID 1374385, 14530218, 14]
- Binding partners, no direction known: MAGED1 [HPRD, SPIKE; PMID 16169070, 16713569]; TPD52L1 [HPRD, SPIKE; PMID 16169070]

Intercellular roles and location: cell surface, extracellular, intracellular, plasma membrane, plasma membrane transmembrane, receptor, transmembrane